Type: synthetic organic

Targets:
- cyclin dependent kinase 2 [CDK2] (inhibitor, inhibition; pIC50 7.5; human; PMID 9677190)
- cyclin dependent kinase 4 [CDK4] (inhibitor, inhibition; pIC50 6.1; human; PMID 9677190)
- cyclin dependent kinase 5 [CDK5] (inhibitor, inhibition; pIC50 7.1; human; PMID 9677190)

Ligand: purvalanol A